SRP54 (signal recognition particle 54kDa)
Signalling relations curated in SPIKE. Organism: Homo sapiens.

- Interacts with: SRP19 (IP) [PMID 16189514]; NACA (Y2H) [PMID 16239928]